Regulon: qdoR regulon
Organism: Bacillus subtilis 168
Source: SubtiWiki
transcriptional regulator
Regulator gene: transcriptional regulator of qdoI
Function: control of quercetin utilization
Locus: BSU_39990

Repressed targets (3):
Operon qdoI-yxaH
  - qdoI (BSU_39980), Fe-containing quercetin 2,3-dioxygenase
  - yxaH (BSU_39970), unknown
- qdoR (BSU_39990), transcriptional regulator
